MNXR150925: S-adenosyl-L-methionine:3'-hydroxyflavone 3'-O-methyltransferase

Reaction: S-adenosyl-L-homocysteine (MNXM1102167) + 3'-methoxyflavone (MNXM14458) + H(+) (MNXM1) = S-adenosyl-L-methionine (MNXM1363767) + 3'-Hydroxyflavone (MNXM728440)
Mass and charge balanced.
Compounds:
- S-adenosyl-L-homocysteine (MNXM1102167; chebi:57856), C14H20N6O5S, charge 0, SMILES NC1=NC=NC2=C1N=CN2[C@@H]1O[C@H](CSCC[C@H]([NH3+])C(=O)[O-])[C@@H](O)[C@H]1O
- 3'-methoxyflavone (MNXM14458; chebi:63327), C16H12O3, charge 0, SMILES COC1=CC(C2=CC(=O)C3=CC=CC=C3O2)=CC=C1
- H(+) (MNXM1; mnx:PROTON), H, charge 1, SMILES [H+]
- S-adenosyl-L-methionine (MNXM1363767; chebi:59789), C15H23N6O5S, charge 1, SMILES C[S+](CC[C@H]([NH3+])C(=O)[O-])C[C@H]1O[C@@H](N2C=NC3=C2N=CN=C3N)[C@H](O)[C@@H]1O
- 3'-Hydroxyflavone (MNXM728440; keggC:C20871), C15H10O3, charge 0, SMILES O=C1C=C(C2=CC(O)=CC=C2)OC2=C1C=CC=C2
EC numbers: 2.1.1.42 (flavone 3'-O-methyltransferase)

The same reaction in each source database:
- KEGG R10824 (S-adenosyl-L-methionine:3'-hydroxyflavone 3'-O-methyltransferase): S-Adenosyl-L-methionine + 3'-Hydroxyflavone <=> S-Adenosyl-L-homocysteine + 3'-Methoxyflavone
